SLC30A1
Type: protein
Organism: Homo sapiens
Identifier: Q9Y6M5
Protein name: Proton-coupled zinc antiporter SLC30A1

Targets:
- SLC30A1 is a component of ZNT1-ZNT2 proton-coupled zinc antiporter complex (complex). PMID 29048339
- SLC30A1 is a component of ZNT1-ZNT3 proton-coupled zinc antiporter complex (complex). PMID 29048339
- SLC30A1 is a component of ZNT1-ZNT4 proton-coupled zinc antiporter complex (complex). PMID 29048339